EC 3.4.11.17: tryptophanyl aminopeptidase

Reaction catalysed:
- an N-terminal L-tryptophanyl-L-alpha-aminoacyl-[peptide] + H2O = an N-terminal L-alpha-aminoacyl-[peptide] + L-tryptophan
Other names: tryptophan aminopeptidase
Comments:
- Also acts on L-tryptophanamide.
- From Trichosporon cutaneum.
Class: Hydrolases (EC 3.-.-.-) > Acting on peptide bonds (peptidases) (EC 3.4.-.-) > Aminopeptidases (EC 3.4.11.-)
Rhea reactions: an N-terminal L-tryptophanyl-L-alpha-aminoacyl-[peptide] + H2O = an N-terminal L-alpha-aminoacyl-[peptide] + L-tryptophan (RHEA:72999)
Pathways recorded on its proteins:
- Alkaloid biosynthesis; ergot alkaloid biosynthesis (1)
- Mycotoxin biosynthesis (1)
- Secondary metabolite biosynthesis (1)

Swiss-Prot proteins (6 in 3 organisms):
- Aspergillus fumigatus (Neosartorya fumigata): cdpNPT (D1D8L6)
- Aspergillus fumigatus (strain ATCC MYA-4609 / CBS 101355 / FGSC A1100 / Af293) (Neosartorya fumigata): etpPT (Q4WYG3), CdpNPT (Q4WB07), easL (Q4WZ67), ftmB (Q4WAW7)
- Aspergillus fumigatus (strain CBS 144.89 / FGSC A1163 / CEA10) (Neosartorya fumigata): hasE (B0XWK7)
